Organism: Anaeromyxobacter sp. (strain K)

Member: 8-amino-7-oxononanoate synthase, gene bioF (AnaeK_3534), UniProt B4UCB1, EC 2.3.1.47
  6-carboxyhexanoyl-[ACP] + L-alanine + H(+) = (8S)-8-amino-7-oxononanoate + holo-[ACP] + CO2 [RHEA:42288]
  Cofactors: pyridoxal 5'-phosphate
  Function: Catalyzes the decarboxylative condensation of pimeloyl-[acyl-carrier protein] and L-alanine to produce 8-amino-7-oxononanoate (AON), [acyl-carrier protein], and carbon dioxide.
  Evidence for the pathway: by sequence model

Sub-pathway: biotin from 7,8-diaminononanoate
Step 1 of 2: ATP-dependent dethiobiotin synthetase BioD, gene bioD (AnaeK_0076), UniProt B4UKM8, EC 6.3.3.3
  (7R,8S)-7,8-diammoniononanoate + CO2 + ATP = (4R,5S)-dethiobiotin + ADP + phosphate + 3 H(+) [RHEA:15805]
  Cofactors: Mg(2+)
  Location: Cytoplasm
  Function: Catalyzes a mechanistically unusual reaction, the ATP-dependent insertion of CO2 between the N7 and N8 nitrogen atoms of 7,8-diaminopelargonic acid (DAPA, also called 7,8-diammoniononanoate) to form a ureido ring.
  Evidence for the pathway: by sequence model
Step 2 of 2: Biotin synthase, gene bioB (AnaeK_3535), UniProt B4UCB2, EC 2.8.1.6
  (4R,5S)-dethiobiotin + (sulfur carrier)-SH + 2 reduced [2Fe-2S]-[ferredoxin] + 2 S-adenosyl-L-methionine = (sulfur carrier)-H + biotin + 2 5'-deoxyadenosine + 2 L-methionine + 2 oxidized [2Fe-2S]-[ferredoxin] [RHEA:22060]
  Cofactors: [4Fe-4S] cluster, [2Fe-2S] cluster
  Evidence for the pathway: by sequence model

Pathway: biotin biosynthesis (cofactor biosynthesis) in Anaeromyxobacter sp. (strain K).
